Pathway figure: Akt/mTOR signaling schematic
Paper: Dynamic Akt/mTOR Signaling in Children with Autism Spectrum Disorder. Charity Onore, et al. Front Pediatr. 2017;5:43. PMC5350147, F1
Text mining of the figure suggests these Homo sapiens genes: NF1, IRS1, PTEN, TSC2, TSC1, MTOR, EIF4E, RPS6
Text mining of the figure suggests these Mus musculus genes: pma, Nf1, ras, Irs1, Pten, Tsc2, Tsc1, Mtor, Eif4e, Rps6

Caption: Akt/mTOR signaling schematic. The PI3K pathway in response to stimulation with phorbol myristate acetate (PMA). Autism spectrum disorder-associated mutations are shown in orange, while all others are shown in blue. Molecules measured in this study are shown with white lettering.
